EC 1.1.1.88: hydroxymethylglutaryl-CoA reductase (BRENDA) (part 1 of 2)
Reaction: (R)-mevalonate + CoA + 2 NAD+ = 3-hydroxy-3-methylglutaryl-CoA + 2 NADH + 2 H+
Class: Oxidoreductases > Acting on the CH-OH group of donors > With NAD+ or NADP+ as acceptor
Synonyms: 3-hydroxy-3-methylglutaryl CoA reductase 1, 3-hydroxy-3-methylglutaryl coenzyme A reductase, 3-hydroxy-3-methylglutaryl-CoA reductase, 3-hydroxy-3-methylglutaryl-coenzyme-A reductase, beta-hydroxy-beta-methylglutaryl CoA-reductase, beta-hydroxy-beta-methylglutaryl coenzyme A reductase, HMG-CoA reductase, HMGCoAR, HMGR, hydroxymethylglutaryl coenzyme A reductase, Mt HMGR1, mvaA, NADH-dependent HMG-CoA reductase, NADH-HMGR
BRENDA pathways: mevalonate metabolism
KEGG pathways: Biosynthesis of secondary metabolites; Terpenoid backbone biosynthesis
MetaCyc pathways: isoprene biosynthesis II (engineered); mevalonate degradation; mevalonate pathway I (eukaryotes and bacteria); mevalonate pathway II (haloarchaea); mevalonate pathway III (Thermoplasma); mevalonate pathway IV (archaea)

Protein:
- Pseudomonas mevalonii, Mesocricetus auratus, Homo sapiens, Mus musculus, Medicago truncatula, Rattus norvegicus, Bordetella petrii, Delftia acidovorans, Ruegeria pomeroyi [Fimognari 1965, Bensch 1970, Rodwell 1981, Gill 1985, Jordan-Starck 1989b, Beach 1989, Darnay 1992, Lawrence 1995, Friesen 1996, Rogers 1997, Bochar 1999, Ayora-Talavera 2002, Hedl 2004, Azenabor 2007, Shirai 2007, Kevei 2007, Perchellet 2009, Yu 2009, Martini 2009, Slotta 2009, Ma 2011, Ragwan 2018, Lammi 2019, Li 2020]
- S4; Mycobacterium sp., Mycobacterium sp. s4 [Fimognari 1965]
- a transgenic potato cell culture system expressing an epitope-tagged enzyme; Solanum tuberosum [Crane 2002]
- chinese hamster; Mesocricetus auratus [Sato 1993]
- formerly Pseudomonas sp. M; Pseudomonas mevalonii [Jordan-Starck 1989a]
- mvaA (B4EKH5); Burkholderia cenocepacia, Burkholderia cenocepacia 32315 [Schwarz 2014, Peacock 2019]
- mvaA (P13702); Pseudomonas mevalonii [Tabernero 1999]

Reaction and mechanism:
- (R)-mevalonate + CoA + 2 NAD+ = 3-hydroxy-3-methylglutaryl-CoA + 2 NADH + 2 H+ (There are two classes of enzyme, the third enzyme of the mevalonate pathway of isopentenyl diphosphate biosynthesis: the class I enzymes of eukaryotes and the class II enzymes of certain eubacteria); Pseudomonas mevalonii [Hedl 2004]
- (R)-mevalonate + CoA + 2 NAD+ = 3-hydroxy-3-methylglutaryl-CoA + 2 NADH + 2 H+ (reaction mechanism purposal); Pseudomonas mevalonii [Rogers 1997]

Natural substrates and products:
- The biosynthetic pathway leading to plant cytosolic isoprenoids begins with the 3-hydroxy-3-methyl-glutaryl CoA reductase-mediated production of mevalonate; Solanum tuberosum [Crane 2002]
- The enzyme can play a role in indole alkaloid biosynthesis and a possible cosuppression of both the endogenous and foreign enzyme genes in clone 236; Mesocricetus auratus [Ayora-Talavera 2002]
- (R)-mevalonate + CoA + 2 NAD+ -> (S)-3-hydroxy-3-methylglutaryl-CoA + 2 NADH + 2 H+; Homo sapiens [Lammi 2019]
- (R)-mevalonate + CoA + 2 NAD+ -> 3-hydroxy-3-methylglutaryl-CoA + 2 NADH + 2 H+; Burkholderia cenocepacia, Burkholderia cenocepacia 32315 [Peacock 2019]
- (R)-mevalonate + CoA + 2 NAD+ <=> (S)-3-hydroxy-3-methylglutaryl-CoA + 2 NADH + 2 H+; Burkholderia cenocepacia [Schwarz 2014]
- (R)-mevalonate + CoA + 2 NAD+ <=> 3-hydroxy-3-methylglutaryl-CoA + 2 NADH + 2 H+; Delftia acidovorans, Pseudomonas mevalonii, Bordetella petrii [Ma 2011]
- (S)-3-hydroxy-3-methylglutaryl-CoA + NADH + H+ -> (R)-mevalonate + NAD+ + CoA; Pseudomonas mevalonii [Rogers 1997]
- (S)-3-hydroxy-3-methylglutaryl-CoA + NADH + H+ -> (R)-mevalonate + NAD+ + CoA (mevalonate is first commited intermediate in polyisoprenoid synthesis); Pseudomonas mevalonii [Gill 1985]
- (S)-3-hydroxy-3-methylglutaryl-CoA + NADH + H+ -> (R)-mevalonate + NAD+ + CoA (mevalonate is required for cholesterol and isoprenoid synthesis); Mesocricetus auratus [Sato 1993]
- 3-hydroxy-3-methyl-glutaryl-CoA + NADH + H+ -> mevalonate + CoA + NAD+ (mevalonate pathway); Mesocricetus auratus [Ayora-Talavera 2002]
- 3-hydroxy-3-methylglutaryl-CoA + 2 NADH + 2 H+ -> (R)-mevalonate + CoA + 2 NAD+; Delftia acidovorans [Ragwan 2018]
- 3-hydroxy-3-methylglutaryl-CoA + 2 NADH + 2 H+ -> (R)-mevalonate + CoA + 2 NAD+ (the enzyme is highly specific for NADH); Ruegeria pomeroyi [Li 2020]

Substrates and products:
- oxidative acylation of mevalonate: the carboxy-, 3-methyl-, and 3-hydroxy groups are essential for substrate binding to the enzyme; Mycobacterium sp., Pseudomonas mevalonii, Mycobacterium sp. s4 [Fimognari 1965, Rodwell 1981]
- the substrates of the reductive reaction, HMG-CoA and NADH, both demonstrate sigmoidal behavior typical of positive cooperativity; Burkholderia cenocepacia [Schwarz 2014]
- (R)-mevalonate + CoA + 2 NAD+ -> (S)-3-hydroxy-3-methylglutaryl-CoA + 2 NADH + 2 H+; Mycobacterium sp., Pseudomonas mevalonii, Mycobacterium sp. s4, Mesocricetus auratus [Fimognari 1965, Jordan-Starck 1989b, Darnay 1992, Sato 1993, Rogers 1997]
- (R)-mevalonate + CoA + 2 NAD+ -> (S)-3-hydroxy-3-methylglutaryl-CoA + 2 NADH + 2 H+ (with mevalonate as sole source of carbon enzyme acts as a biodegradative enzyme); Pseudomonas mevalonii [Lawrence 1995]
- (R)-mevalonate + CoA + 2 NAD+ <=> (S)-3-hydroxy-3-methylglutaryl-CoA + 2 NADH + 2 H+; Pseudomonas mevalonii [Bensch 1970, Gill 1985, Jordan-Starck 1989a]
- (R)-mevalonate + CoA + 2 NAD+ <=> (S)-3-hydroxy-3-methylglutaryl-CoA + 2 NADH + 2 H+ (NAD(H) is the preferred cofactor); Burkholderia cenocepacia [Schwarz 2014]
- (R)-mevalonate + CoA + 2 NAD+ <=> (S)-3-hydroxy-3-methylglutaryl-CoA + 2 NADH + 2 H+ (with mevalonate as sole source of carbon enzyme acts as a biodegradative enzyme); Pseudomonas mevalonii [Rodwell 1981]
- (R)-mevalonate + CoA + NADP+ <=> 3-hydroxy-3-methylglutaryl-CoA + NADPH + H+; Pseudomonas mevalonii [Friesen 1996]
- 3-hydroxy-3-methyl-glutaryl-CoA + NADH + H+ -> mevalonate + CoA + NAD+; Mesocricetus auratus, Solanum tuberosum [Ayora-Talavera 2002, Crane 2002]
- 3-hydroxy-3-methylglutaryl-CoA + 2 NADPH + 2 H+ -> (R)-mevalonate + CoA + 2 NADP+ (extremely low activity with NADPH); Delftia acidovorans [Ragwan 2018]
- 3-hydroxy-3-methylglutaryl-CoA + NADH + H+ -> mevalonate + CoA + NAD+; Pseudomonas mevalonii [Fimognari 1965, Bensch 1970, Rodwell 1981, Jordan-Starck 1989a, Darnay 1992]
- 3-hydroxy-3-methylglutaryl-CoA + NADH + H+ <=> mevalonate + CoA + NAD+; Pseudomonas mevalonii [Hedl 2004]
- DL-mevaldate + CoA + NAD+ <=> 3-hydroxy-3-methylglutaryl-CoA NADH + H+; Pseudomonas mevalonii [Bensch 1970, Jordan-Starck 1989a]
- DL-mevaldate + CoA + NAD+ <=> 4-hydroxy-3-methylglutaryl-CoA NADH + H+; Pseudomonas mevalonii [Rodwell 1981]
- DL-mevaldate + CoA + NAD+ <=> 5-hydroxy-3-methylglutaryl-CoA NADH + H+; Pseudomonas mevalonii [Rodwell 1981]
- DL-mevalonate + CoA + NADP+ <=> 3-hydroxy-3-methylglutaryl-CoA + NADPH + H+; Mycobacterium sp., Mycobacterium sp. s4 [Fimognari 1965]

Cofactors:
- sequence comparisons of several species with class II (NAD(H)) and class I (NADP(H)) HMG-CoA reductases for analysis of cofactor binding, overview; Delftia acidovorans, Bordetella petrii [Ma 2011]
- sequence comparisons of several species with class II (NAD(H)) and class I (NADP(H)) HMG-CoA reductases for analysis of cofactor binding, specificity-determining residue of HMGR from Pseudomonas mevalonii is D646, overview; Pseudomonas mevalonii [Ma 2011]
- the enzyme prefers NAD(H) over NADP(H) as a cofactor, suggesting an oxidative physiological role for the enzyme; Burkholderia cenocepacia [Schwarz 2014]
- very detailed kinetic studies of mutants concerning NAD+/NADP+-affinities, the best specificity improvement is achieved by the D146A/L148R-mutant; Pseudomonas mevalonii [Friesen 1996]
- NAD+; Mycobacterium sp., Pseudomonas mevalonii, Mesocricetus auratus, Delftia acidovorans, Bordetella petrii, Burkholderia cenocepacia, Ruegeria pomeroyi [Fimognari 1965, Bensch 1970, Rodwell 1981, Gill 1985, Jordan-Starck 1989a, Beach 1989, Darnay 1992, Lawrence 1995, Friesen 1996, Rogers 1997, Tabernero 1999, Bochar 1999, Ayora-Talavera 2002, Hedl 2004, Ma 2011, Schwarz 2014, Peacock 2019, Li 2020]
- NAD+ (four-electron pyridine oxidoreductase); Pseudomonas mevalonii [Jordan-Starck 1989b]
- NADH; Mesocricetus auratus, Solanum tuberosum, Pseudomonas mevalonii, Delftia acidovorans, Bordetella petrii, Burkholderia cenocepacia [Ayora-Talavera 2002, Crane 2002, Hedl 2004, Ma 2011, Schwarz 2014]
- NADH (NADH-specific enzyme); Delftia acidovorans [Ragwan 2018]
- NADH (reverse reaction); Pseudomonas mevalonii [Fimognari 1965, Bensch 1970, Rodwell 1981, Gill 1985, Jordan-Starck 1989a, Jordan-Starck 1989b, Beach 1989, Darnay 1992, Lawrence 1995, Friesen 1996, Rogers 1997]
- NADH reverse reaction; Pseudomonas mevalonii [Tabernero 1999, Bochar 1999]
- NADP+ (NAD+ is 600000fold more efficient than NADP+ in wild-type enzyme); Pseudomonas mevalonii [Friesen 1996]

Metals and ions:
- Mg2+; Mycobacterium sp. [Fimognari 1965]

Activators (+):
- CoA (mevaldehyde reduction); Pseudomonas mevalonii [Jordan-Starck 1989a]
- docosahexaenoic acid ethyl ester (in 18-month-old aged mice but not in 8-month-old mice, HMG-CoA reductase activity is enhanced with dietary intake of docosahexaenoic acid ethyl ester (DHA-EE)); Mus musculus [Shirai 2007]
- EGTA (EGTA causes an increase in levels of enzyme observed on immunoplots); Solanum tuberosum [Crane 2002]
- mevastatin (The increased accumulation of the enzyme-FLAG using the open-ring form and the closed-ring form of mevastatin is observed. The mevastatin-induced enzyme increases are possibly explained by the inhibition of a feedback-regulated down-regulation due to lowered pools of mevalonate or its product); Solanum tuberosum [Crane 2002]
- pantetheine (mevaldehyde reduction); Pseudomonas mevalonii [Jordan-Starck 1989a]

Inhibitors (-):
- no inhibition citrate, succinate, glutarate, 3,3-dimethylacrylate, 2,2-dimethylpropionate, acetoacetate; Mycobacterium sp., Pseudomonas mevalonii [Fimognari 1965]
- peptic and tryptic soybean hydrolysates (2.5 mg/ml) inhibit the 3-hydroxy-3-methylglutaryl-CoA reductase activity in Hep-G2 cells by 16% and 76.9%, respectively; Homo sapiens [Lammi 2019]
- (3S,6Z)-3-benzyl-1-(4-fluorobenzyl)-8-(4-methoxyphenyl)-4-(3-methylbutanoyl)-3,4,5,8-tetrahydro-1,4-diazocin-2(1H)-one (antiproliferative activity in L-1210 cell, IC50 0.00148 mM); Mus musculus [Perchellet 2009]
- (3S,6Z)-3-benzyl-1-(4-fluorobenzyl)-8-(4-methoxyphenyl)-4-(3-methylbutanoyl)-3,4,5,8-tetrahydro-1,4-diazocin-2(1H)-one (purified enzyme, 52.6% residual activity at 0.01 mM); Homo sapiens [Perchellet 2009]
- (3S,6Z)-3-benzyl-1-(4-fluorobenzyl)-8-(4-methoxyphenyl)-4-[[(E)-2-phenylethenyl]sulfonyl]-3,4,5,8-tetrahydro-1,4-diazocin-2(1H)-one (antiproliferative activity in L-1210 cell, IC50 0.0023 mM); Mus musculus [Perchellet 2009]
- (3S,6Z)-3-benzyl-1-(4-fluorobenzyl)-8-(4-methoxyphenyl)-4-[[(E)-2-phenylethenyl]sulfonyl]-3,4,5,8-tetrahydro-1,4-diazocin-2(1H)-one (purified enzyme, 32.3% residual activity at 0.01 mM); Homo sapiens [Perchellet 2009]
- (3S,6Z)-3-benzyl-4-(3,3-dimethylbutanoyl)-1-(4-fluorobenzyl)-8-(4-methoxyphenyl)-3,4,5,8-tetrahydro-1,4-diazocin-2(1H)-one (antiproliferative activity in L-1210 cell, IC50 0.00143 mM); Mus musculus [Perchellet 2009]
- (3S,6Z)-3-benzyl-4-(3,3-dimethylbutanoyl)-1-(4-fluorobenzyl)-8-(4-methoxyphenyl)-3,4,5,8-tetrahydro-1,4-diazocin-2(1H)-one (purified enzyme, 43.4% residual activity at 0.01 mM); Homo sapiens [Perchellet 2009]
- (3S,6Z)-4-(biphenyl-4-ylsulfonyl)-1-(4-fluorobenzyl)-8-(4-methoxyphenyl)-3-methyl-3,4,5,8-tetrahydro-1,4-diazocin-2(1H)-one (antiproliferative activity in L-1210 cell, IC50 0.00119 mM); Mus musculus [Perchellet 2009]
- (3S,6Z)-4-(biphenyl-4-ylsulfonyl)-1-(4-fluorobenzyl)-8-(4-methoxyphenyl)-3-methyl-3,4,5,8-tetrahydro-1,4-diazocin-2(1H)-one (purified enzyme, 54.4% residual activity at 0.01 mM); Homo sapiens [Perchellet 2009]
- 3-Hydroxy-3-methylbutyrate; Mycobacterium sp., Pseudomonas mevalonii [Fimognari 1965]
- 3-hydroxy-3-methylcarboxylic acid (competitive inhibitor); Mycobacterium sp., Pseudomonas mevalonii [Fimognari 1965]
- 3-hydroxy-3-methylglutarate; Mycobacterium sp., Pseudomonas mevalonii [Fimognari 1965, Hedl 2004]
- 3-hydroxy-3-methylglutarate (competitive inhibitor); Pseudomonas mevalonii [Bensch 1970, Rodwell 1981]
- 3-hydroxybutyrate; Mycobacterium sp., Pseudomonas mevalonii [Fimognari 1965]
- 4-hydroxybutyrate; Pseudomonas mevalonii [Hedl 2004]
- acetoacetate; Pseudomonas mevalonii [Hedl 2004]
- acetoacetate (competivive inhibitor vs. mevalonate, non inhibitory vs. NAD+); Pseudomonas mevalonii [Gill 1985]
- beta-hydroxybutyrate; Pseudomonas mevalonii [Hedl 2004]
- Ca2+ (the addition of Ca2+ leads to a decrease in protein accumulation); Solanum tuberosum [Crane 2002]
- citrate (competitive inhibition with respect to 3-hydroxy-3-methylglutaryl-CoA); Delftia acidovorans [Ragwan 2018]
- deoxycholate (competitive inhibitor); Mycobacterium sp., Pseudomonas mevalonii [Fimognari 1965]
- KF; Mesocricetus auratus [Sato 1993]
- lovastatin (pharmacological inhibition of HMGR activities decreases nodule number and delays nodulation); Medicago truncatula [Kevei 2007]
- lovastin; Pseudomonas mevalonii [Hedl 2004]
- mevalonate; Pseudomonas mevalonii [Hedl 2004]
- mevalonate (the addition of reaction product results in a dramatic loss of immunoreactive enzyme); Solanum tuberosum [Crane 2002]
- simvastatin (treatment prevents endotoxemic liver injury by inhibiting leukocyte infiltration and hepatocellular apoptosis. The protective effects are dependent on the 3-hydroxy-3-methylglutaryl-coenzyme A reductase pathway); Mus musculus [Slotta 2009]
- simvastatin acid (inhibitory as lactone or in as free aid); Burkholderia cenocepacia [Schwarz 2014]
- simvastatin lactone (inhibitory as lactone or in as free aid); Burkholderia cenocepacia [Schwarz 2014]

Ki:
- 0.26 mM for mevalonate (standard conditions, substrate inhibition); Pseudomonas mevalonii [Hedl 2004]
- 0.28 mM for lovastin (competive inhibition with respect to mevanolate); Pseudomonas mevalonii [Hedl 2004]
- 0.53 mM for lovastin (competive inhibition with respect to 3-hydroxy-3-methylglutaryl-CoA); Pseudomonas mevalonii [Hedl 2004]
- 0.8 mM for beta-hydroxybutyrate (standard conditions, inhibition by substrate analog); Pseudomonas mevalonii [Hedl 2004]
- 16 mM for lovastin (non-competive inhibition with respect to NADH); Pseudomonas mevalonii [Hedl 2004]
- 170 mM for citrate (at pH 7.4, temperature not specified in the publication); Delftia acidovorans [Ragwan 2018]
- 3 mM for acetoacetate (standard conditions, inhibition by substrate analog); Pseudomonas mevalonii [Hedl 2004]
- 35 mM for 4-hydroxybutyrate (standard conditions, inhibition by substrate analog); Pseudomonas mevalonii [Hedl 2004]
- 35 mM for lovastin (non-competive inhibition with respect to NAD+); Pseudomonas mevalonii [Hedl 2004]
- 4.5 mM for 3-hydroxy-3-methylglutarate (standard conditions, inhibition by substrate analog); Pseudomonas mevalonii [Hedl 2004]

IC50:
- 0.19 mM for simvastatin lactone (pH and temperature not specified in the publication); Burkholderia cenocepacia [Schwarz 2014]
- 90 mM for simvastatin acid (pH and temperature not specified in the publication); Burkholderia cenocepacia [Schwarz 2014]

KM:
- kinetic analysis, overview. The enzyme exhibits positive cooperativity toward the substrates of the reductive reaction, but the oxidative reaction exhibits unusual double-saturation kinetics, distinctive among characterized HMG-CoA reductases. The unusual kinetics may arise from the presence of multiple active oligomeric states, each with different Vmax values; Burkholderia cenocepacia [Schwarz 2014]
- 0.00734 mM for 3-hydroxy-3-methylglutaryl-CoA (at pH 7.4, temperature not specified in the publication); Delftia acidovorans [Ragwan 2018]
- 0.0285 mM for NADH (at pH 7.4, temperature not specified in the publication); Delftia acidovorans [Ragwan 2018]
- 0.03 mM for CoASH (H381A mutant, oxidative acylation of mevalonate); Pseudomonas mevalonii [Darnay 1992]
- 0.032 mM for NADH (reductive deacylation to mevalonate); Pseudomonas mevalonii [Bensch 1970, Rodwell 1981]
- 0.039 mM for CoA (oxidative acylation of mevalonate); Pseudomonas mevalonii [Bensch 1970, Rodwell 1981]
- 0.046 mM for CoA (mevaldate oxidation); Pseudomonas mevalonii [Bensch 1970, Rodwell 1981]
- 0.05 mM for CoASH (oxidative acylation of mevalonate); Pseudomonas mevalonii [Jordan-Starck 1989a]
- 0.05 mM for CoASH (wild-type enzyme, oxidative acylation of mevalonate); Pseudomonas mevalonii [Darnay 1992]
- 0.05 mM for DL-3-hydroxy-3-methylglutaryl-CoA (reductive deacylation to mevalonate); Pseudomonas mevalonii [Bensch 1970, Rodwell 1981]
- 0.06 mM for NAD+ (mevaldate oxidation); Pseudomonas mevalonii [Bensch 1970, Rodwell 1981]
- 0.072 mM for NADH (pH and temperature not specified in the publication); Burkholderia cenocepacia [Schwarz 2014]
- 0.078 mM for (S)-3-hydroxy-3-methylglutaryl-CoA (pH and temperature not specified in the publication); Burkholderia cenocepacia [Schwarz 2014]
- 0.1 mM for CoA (oxidative acylation of mevalonate); Mycobacterium sp., Pseudomonas mevalonii [Fimognari 1965]
- 0.11 mM for CoASH (H381Q mutant, oxidative acylation of mevalonate); Pseudomonas mevalonii [Darnay 1992]
- 0.14 mM for NAD+ (H381A mutant, oxidative acylation of mevalonate); Pseudomonas mevalonii [Darnay 1992]
- 0.15 mM for R-mevalonate (oxidative acylation of mevalonate); Pseudomonas mevalonii [Gill 1985]
- 0.17 mM for NAD+ (mevaldate oxidation); Pseudomonas mevalonii [Jordan-Starck 1989a]
- 0.17 mM for NADH (reductive deacylation to mevalonate); Pseudomonas mevalonii [Jordan-Starck 1989a]
- 0.2 mM for CoASH (H381N mutant, oxidative acylation of mevalonate); Pseudomonas mevalonii [Darnay 1992]
- 0.21 mM for NAD+ (wild-type enzyme, oxidative acylation of mevalonate); Pseudomonas mevalonii [Friesen 1996]
- 0.22 mM for mevalonate (oxidative acylation of mevalonate); Pseudomonas mevalonii [Jordan-Starck 1989a]
- 0.22 mM for NAD+ (wild-type enzyme, oxidative acylation of mevalonate); Pseudomonas mevalonii [Darnay 1992]
- 0.27 mM for (R,S)-mevalonate (H381A mutant, oxidative acylation of mevalonate); Pseudomonas mevalonii [Darnay 1992]
- 0.27 mM for NAD+ (oxidative acylation of mevalonate); Pseudomonas mevalonii [Bensch 1970, Rodwell 1981]
- 0.3 mM for DL-3-hydroxy-3-methylglutaryl-CoA (reductive deacylation to mevalonate); Pseudomonas mevalonii [Jordan-Starck 1989a]
- 0.3 mM for mevalonate (oxidative acylation of mevalonate); Pseudomonas mevalonii [Bensch 1970, Rodwell 1981]
- 0.35 mM for DL-mevalonate (oxidative acylation of mevalonate); Pseudomonas mevalonii [Fimognari 1965]
- 0.35 mM for NAD+ (oxidative acylation of mevalonate); Pseudomonas mevalonii [Fimognari 1965]
- 0.36 mM for NADH (mevaldate reduction to mevalonate); Pseudomonas mevalonii [Bensch 1970, Rodwell 1981]
- 0.37 mM for NAD+ (oxidative acylation of mevalonate); Pseudomonas mevalonii [Jordan-Starck 1989a]
- 0.45 mM for (R,S)-mevalonate (wild-type enzyme, oxidative acylation of mevalonate); Pseudomonas mevalonii [Darnay 1992]
- 0.49 mM for DL-mevalonate (oxidative acylation of mevalonate); Mycobacterium sp. [Fimognari 1965]
- 0.5 mM for CoASH (H381K mutant, oxidative acylation of mevalonate); Pseudomonas mevalonii [Darnay 1992]
- 0.6 mM for NAD+ (oxidative acylation of mevalonate); Mycobacterium sp. [Fimognari 1965]
- 0.61 mM for DL-mevaldate (mevaldate oxidation); Pseudomonas mevalonii [Bensch 1970, Rodwell 1981]
- 0.61 mM for DL-mevaldate (oxidative acylation of DL-mevaldate); Pseudomonas mevalonii [Bensch 1970]
- 0.62 mM for NAD+ (H381Q mutant, oxidative acylation of mevalonate); Pseudomonas mevalonii [Darnay 1992]
- 0.71 mM for (R,S)-mevalonate (H381Q mutant, oxidative acylation of mevalonate); Pseudomonas mevalonii [Darnay 1992]
- 0.75 mM for (R,S)-mevalonate (H381K mutant, oxidative acylation of mevalonate); Pseudomonas mevalonii [Darnay 1992]
- 0.81 mM for NAD+ (H381N mutant, oxidative acylation of mevalonate); Pseudomonas mevalonii [Darnay 1992]
- 1.23 mM for NAD+ (H381K mutant, oxidative acylation of mevalonate); Pseudomonas mevalonii [Darnay 1992]
- 1.36 mM for DL-mevaldate (mevaldate oxidation); Pseudomonas mevalonii [Jordan-Starck 1989a]
- 3.7 mM for (R,S)-mevalonate (H381N mutant, oxidative acylation of mevalonate); Pseudomonas mevalonii [Darnay 1992]
- 36 mM for DL-mevaldate (mevaldate reduction to mevalonate); Pseudomonas mevalonii [Jordan-Starck 1989a]
- 52 mM for NADP+ (wild-type enzyme, oxidative acylation of mevalonate); Pseudomonas mevalonii [Friesen 1996]
- 9 mM for DL-mevaldate (DL-mevaldate reduction); Pseudomonas mevalonii [Bensch 1970]
- 9 mM for DL-mevaldate (mevaldate reduction to mevalonate); Pseudomonas mevalonii [Bensch 1970, Rodwell 1981]

kcat:
- 16.6 s-1 for NADH (at pH 7.4, temperature not specified in the publication); Delftia acidovorans [Ragwan 2018]
- 22.3 s-1 for 3-hydroxy-3-methylglutaryl-CoA (at pH 7.4, temperature not specified in the publication); Delftia acidovorans [Ragwan 2018]

kcat/KM:
- 3040 mM-1 s-1 for 3-hydroxy-3-methylglutaryl-CoA (at pH 7.4, temperature not specified in the publication); Delftia acidovorans [Ragwan 2018]
- 582 mM-1 s-1 for NADH (at pH 7.4, temperature not specified in the publication); Delftia acidovorans [Ragwan 2018]

Specific activity:
- after a dietary intake of docosahexaenoic acid ethyl ester (DHA-EE) brain HMG-CoA reductase activity and brain cholesterol content significantly increases with age. Hepatic HMG-CoA reductase activity and the cholesterol content of both adult and aged mice are reduced in DHA-EE diet groups compared with linoleic acid ethyl ester; Mus musculus [Shirai 2007]
- 0.011 µmol/min/mg (H381A-mutant, mevalonate acylation); Pseudomonas mevalonii [Darnay 1992]
- 0.029 µmol/min/mg (H381N-mutant, mevalonate acylation); Pseudomonas mevalonii [Darnay 1992]
- 0.041 µmol/min/mg (H381Q-mutant, mevalonate acylation); Pseudomonas mevalonii [Darnay 1992]
- 0.091 µmol/min/mg (H381K-mutant, mevalonate acylation); Pseudomonas mevalonii [Darnay 1992]
- 0.163 µmol/min/mg (mevalonate acylation); Pseudomonas mevalonii [Fimognari 1965]
- 0.17 µmol/min/mg (mevalonate acylation); Mycobacterium sp. [Fimognari 1965]
- 0.922 µmol/min/mg (wild-type enzyme, [14C]-mevalonate acylation); Mesocricetus auratus [Sato 1993]
- 1.203 µmol/min/mg (S871A [14C]-mevalonate acylation); Mesocricetus auratus [Sato 1993]
- 11 µmol/min/mg (at pH 8.3 and 37°C); Burkholderia cenocepacia [Peacock 2019]
- 11.94 µmol/min/mg (forward reaction, pH 7.9, 30°C); Delftia acidovorans [Ma 2011]
- 18 µmol/min/mg (mevalonate acylation pH 8.1); Pseudomonas mevalonii [Darnay 1992]
- 2.7 µmol/min/mg (reverse reaction, pH 7.9, 30°C); Pseudomonas mevalonii [Ma 2011]
- 2.73 µmol/min/mg (forward reaction, pH 7.9, 30°C); Pseudomonas mevalonii [Ma 2011]
- 20.3 µmol/min/mg (mevalonate acylation pH 11); Pseudomonas mevalonii [Darnay 1992]
- 4.87 µmol/min/mg (reverse reaction, pH 7.9, 30°C); Delftia acidovorans [Ma 2011]
- 5.89 µmol/min/mg (at pH 9.0 and 37°C); Burkholderia cenocepacia [Peacock 2019]
- 54.2 µmol/min/mg (cysteine-free mutant, mevalonate acylation); Pseudomonas mevalonii [Jordan-Starck 1989b]
- 6 µmol/min/mg (at pH 7.5 and 37°C); Burkholderia cenocepacia [Peacock 2019]
- 60.5 µmol/min/mg (mevalonate acylation); Pseudomonas mevalonii [Gill 1985]
- 65.6 µmol/min/mg (C156A-mutant, mevalonate acylation); Pseudomonas mevalonii [Jordan-Starck 1989b]
- 70.5 µmol/min/mg (wild-type enzyme, mevalonate acylation); Pseudomonas mevalonii [Jordan-Starck 1989b]
- 77.7 µmol/min/mg (C296A-mutant, mevalonate acylation); Pseudomonas mevalonii [Jordan-Starck 1989b]

Function:
- sequence comparisons of several species with class II and class I HMG-CoA reductases for analysis of cofactor binding, overview; Delftia acidovorans, Pseudomonas mevalonii, Bordetella petrii [Ma 2011]
- evolution (a key enzyme in endogenous cholesterol biosynthesis in mammals and isoprenoid biosynthesis via the mevalonate pathway in other eukaryotes, archaea and some eubacteria); Burkholderia cenocepacia [Schwarz 2014]
- physiological function (HMG-CoAR increase is crucial for muscle differentiation induction. p21waf, whose increase is a necessary requisite for differentiation to occur, rises downstream HMG-CoAR activation, while p38/MAPK has a role as key regulator also for HMG-CoAR); Rattus norvegicus [Martini 2009]
- physiological function (the enzyme prefers NAD(H) over NADP(H) as a cofactor, suggesting an oxidative physiological role for the enzyme. Also, the Burkholderia cenocepacia genome lacks the genes for the downstream enzymes of the mevalonate pathway, but the organism clearly possesses the genes for all the DXP pathway enzymes, further supporting a nonreductive, non-biosynthetic role for BcHMGR); Burkholderia cenocepacia [Schwarz 2014]

References:
[Fimognari 1965] Fimognari, G.M.; Rodwell, V.W. Substrate-competitive inhibition of bacterial mevalonate:nicotinamide-adenine dinucleotide oxidoreductase (acylating CoA) (1965), Biochemistry, 4, 2086-2090.
[Bensch 1970] Bensch, W.R.; Rodwell, V.W. Purification and properties of 3-hydroxy-3-methylglutaryl coenzyme A reductase from Pseudomonas (1970), J. Biol. Chem., 245, 3755-3762.
[Rodwell 1981] Rodwell, V.W.; Bensch, W.R. S-3-Hydroxy-3-methylglutaryl-CoA reductase from Pseudomonas (1981), Methods Enzymol., 71, 480-486.
[Gill 1985] Gill, J.F.; Beach, M.J.; Rodwell, V.W. Mevalonate utilization in Pseudomonas sp. M. Purification and characterization of an inducible 3-hydroxy-3-methylglutaryl coenzyme A reductase (1985), J. Biol. Chem., 260, 9393-9398.
[Jordan-Starck 1989a] Jordan-Starck, T.C.; Rodwell, V.W. Pseudomonas mevalonii 3-hydroxy-3-methylglutaryl-CoA reductase. Characterization and chemical modification (1989), J. Biol. Chem., 264, 17913-17918.
[Jordan-Starck 1989b] Jordan-Starck, T.C.; Rodwell, V.W. Role of cysteine residues in Pseudomonas mevalonii 3-hydroxy-3-methylglutaryl-CoA reductase. Site-directed mutagenesis and characterization of the mutant enzymes (1989), J. Biol. Chem., 264, 17919-17923.
[Beach 1989] Beach, M.J.; Rodwell, V.W. Cloning, sequencing, and overexpression of mvaA, which encodes Pseudomonas mevalonii 3-hydroxy-3-methylglutaryl coenzyme A reductase (1989), J. Bacteriol., 171, 2994 - 3001.
[Darnay 1992] Darnay, B.G.; Wang, Y.; Rodwell, V.W. Identification of the catalytically important histidine of 3-hydroxy-3-methylglutaryl-coenzyme A reductase (1992), J. Biol. Chem., 267, 15064-15070.
[Sato 1993] Sato, R.; Goldstein, J.L.; Brown, M.S. Replacement of serine-871 of hamster 3-hydroxy-3-methylglutaryl-CoA reductase prevents phosphorylation by AMP-activated kinase and blocks inhibition of sterol synthesis induced by ATP depletion (1993), Proc. Natl. Acad. Sci. USA, 90, 9261-9265.
[Lawrence 1995] Lawrence, C.M.; Rodwell, V.W.; Stauffacher, C.V. Crystal structure of Pseudomonas mevalonii HMG-CoA reductase at 3.0 Angstrom resolution (1995), Science, 268, 1758-1762.
[Friesen 1996] Friesen, J.A.; Lawrence, C.M.; Stauffacher, C.V.; Rodwell, V.W. Structural determinants of nucleotide coenzyme specificity in the distinctive dinucleotide binding fold of HMG-CoA reductase from Pseudomonas mevalonii (1996), Biochemistry, 35, 11945-11950.
[Rogers 1997] Rogers, K.S.; Rodwell, V.W.; Geiger, P. Active form of Pseudomonas mevalonii 3-hydroxy-3-methylglutaryl coenzyme A reductase (1997), Biochem. Mol. Med., 61, 114-120.
[Tabernero 1999] Tabernero, L.; Bochar, D.A.; Rodwell, V.W.; Stauffacher, C.V. Substrate-induced closure of the flap domain in the ternary complex structures provides insights into the mechanism of catalysis by 3-hydroxy-3-methylglutaryl-CoA reductase (1999), Proc. Natl. Acad. Sci. USA, 96, 7167-7177.
[Bochar 1999] Bochar, D.A.; Tabernero, L.; Stauffacher, C.V.; Rodwell, V.W. Aminoethylcysteine can replace the function of the essential active site lysine of Pseudomonas mevalonii 3-hydroxy-3-methylglutaryl coenzyme A reductase (1999), Biochemistry, 38, 8879-8883.
[Ayora-Talavera 2002] Ayora-Talavera, T.; Chappell, J.; Lozoya-Gloria, E.; Loyola-Vargas, V.M. Overexpression in Catharanthus roseus hairy roots of a truncated hamster 3-hydroxy-3-methylglutaryl-CoA reductase gene (2002), Appl. Biochem. Biotechnol., 97, 135-145.
[Crane 2002] Crane, Y.M.; Korth, K.L. Regulated accumulation of 3-hydroxy-3-methylglutaryl CoA reductase protein in potato cell cultures: Effects of calcium and enzyme inhibitors (2002), J. Plant Physiol., 159, 1301-1307.
[Hedl 2004] Hedl, M.; Rodwell, V.W. Inhibition of the Class II HMG-CoA reductase of Pseudomonas mevalonii (2004), Protein Sci., 13, 1693-1697.
[Azenabor 2007] Azenabor, A.A.; Kennedy, P.; Balistreri, S. Chlamydia trachomatis Infection of Human Trophoblast Alters Estrogen and Progesterone Biosynthesis: an insight into role of infection in pregnancy sequelae (2007), Int. J. Med. Sci., 4, 223-231.
[Shirai 2007] Shirai, N.; Suzuki, H. Effect of docosahexaenoic acid on brain 3-hydroxy-3-methylglutaryl-coenzyme A reductase activity in male ICR mice (2007), J. Nutr. Biochem., 18, 488-494.
[Kevei 2007] Kevei, Z.; Lougnon, G.; Mergaert, P.; Horvath, G.V.; Kereszt, A.; Jayaraman, D.; Zaman, N.; Marcel, F.; Regulski, K.; Kiss, G.B.; Kondorosi, A.; Endre, G.; Kondorosi, E.; Ane, J. 3-hydroxy-3-methylglutaryl coenzyme a reductase1 interacts with NORK and is crucial for nodulation in Medicago truncatula (2007), Plant Cell, 19, 3974-3989.
[Perchellet 2009] Perchellet, J.P.; Perchellet, E.M.; Crow, K.R.; Buszek, K.R.; Brown, N.; Ellappan, S.; Gao, G.; Luo, D.; Minatoya, M.; Lushington, G.H. Novel synthetic inhibitors of 3-hydroxy-3-methylglutaryl-coenzyme A (HMG-CoA) reductase activity that inhibit tumor cell proliferation and are structurally unrelated to existing statins (2009), Int. J. Mol. Med., 24, 633-643.
[Yu 2009] Yu, Q.; Liu, L.; Wang, Y. Expression of low-density lipoprotein receptors and hydroxy methylglutaryl-coenzyme A-reductase in human pterygium (2009), Int. J. Ophthal., 9, 284-285.
[Martini 2009] Martini, C.; Trapani, L.; Narciso, L.; Marino, M.; Trentalance, A.; Pallottini, V. 3-Hydroxy 3-methylglutaryl coenzyme A reductase increase is essential for rat muscle differentiation (2009), J. Cell. Physiol., 220, 524-530.
[Slotta 2009] Slotta, J.; Laschke, M.; Wang, Y.; Schilling, M.; Menger, M.; Thorlacius, H. Inhibition of 3-hydroxy-3-methyl-glutaryl-coenzyme a reductase reduces leukocyte recruitment and hepatocyte apoptosis in endotoxin-induced liver injury (2009), J. Investig. Med., 57, 645-649.
[Ma 2011] Ma, S.M.; Garcia, D.E.; Redding-Johanson, A.M.; Friedland, G.D.; Chan, R.; Batth, T.S.; Haliburton, J.R.; Chivian, D.; Keasling, J.D.; Petzold, C.J.; Lee, T.S.; Chhabra, S.R. Optimization of a heterologous mevalonate pathway through the use of variant HMG-CoA reductases (2011), Metab. Eng., 13, 588-597.
[Schwarz 2014] Schwarz, B.H.; Driver, J.; Peacock, R.B.; Dembinski, H.E.; Corson, M.H.; Gordon, S.S.; Watson, J.M. Kinetic characterization of an oxidative, cooperative HMG-CoA reductase from Burkholderia cenocepacia (2014), Biochim. Biophys. Acta, 1844, 457-464.
[Ragwan 2018] Ragwan, E.R.; Arai, E.; Kung, Y. New Crystallographic snapshots of large domain movements in bacterial 3-hydroxy-3-methylglutaryl coenzyme A reductase (2018), Biochemistry, 57, 5715-5725 .
[Peacock 2019] Peacock, R.B.; Hicks, C.W.; Walker, A.M.; Dewing, S.M.; Lewis, K.M.; Abboud, J.C.; Stewart, S.W.A.; Kang, C.; Watson, J.M. Structural and functional characterization of dynamic oligomerization in Burkholderia cenocepacia HMG-CoA reductase (2019), Biochemistry, 58, 3960-3970 .
[Lammi 2019] Lammi, C.; Arnoldi, A.; Aiello, G. Soybean peptides exert multifunctional bioactivity modulating 3-hydroxy-3-methylglutaryl-CoA reductase and dipeptidyl peptidase-IV targets in vitro (2019), J. Agric. Food Chem., 67, 4824-4830 .
[Li 2020] Li, T.; Liu, G.S.; Zhou, W.; Jiang, M.; Ren, Y.H.; Tao, X.Y.; Liu, M.; Zhao, M.; Wang, F.Q.; Gao, B.; Wei, D.Z. Metabolic engineering of Saccharomyces cerevisiae to overproduce squalene (2020), J. Agric. Food Chem., 68, 2132-2138 .